MNXR170052: dolichyl-phosphate-mannose--protein mannosyltransferase

Reaction: L-threonyl-[protein] + a di-trans,poly-cis-dolichyl beta-D-mannosyl phosphate = 3-O-(alpha-D-mannosyl)-L-threonyl-[protein] + a di-trans,poly-cis-dolichyl phosphate
Not balanced or not checked.
Compounds:
- L-threonyl-[protein] (MNXM1090235; rheaG:11060)
- a di-trans,poly-cis-dolichyl beta-D-mannosyl phosphate (MNXM1560874; rheaP:19501)
- 3-O-(alpha-D-mannosyl)-L-threonyl-[protein] (MNXM1090672; rheaG:13547)
- a di-trans,poly-cis-dolichyl phosphate (MNXM1560871; rheaP:19498)
EC numbers: 2.4.1.109 (dolichyl-phosphate-mannose--protein mannosyltransferase)

The same reaction in each source database:
- Rhea 53396: a di-trans,poly-cis-dolichyl beta-D-mannosyl phosphate + L-threonyl-[protein] = 3-O-(alpha-D-mannosyl)-L-threonyl-[protein] + a di-trans,poly-cis-dolichyl phosphate + H(+)
